Organism: Desulfovibrio piger ATCC 29098
Source: RegPrecise 3
Regulator type: Transcription factor
Size: 68 genes in 18 operons
Method: comparative genomics reconstruction; positions are relative to the first gene's start codon

Regulated operons:
- DESPIG_02849-DESPIG_02850-DESPIG_02851. Site: AATGGCACAGGCATTGCTA at -80 (score 4.8). Genes: DESPIG_02849: Pyruvate formate-lyase (EC 2.3.1.54); DESPIG_02850: Pyruvate formate-lyase activating enzyme (EC 1.97.1.4); DESPIG_02851: PAS modulated sigma54 specific transcriptional regulator, Fis family.
- DESPIG_02139. Site: TATGGCACGCTTGTTGCTG at -147 (score 5.3). Genes: DESPIG_02139: cationic amino acid transporter.
- nudF-DESPIG_01519-nadE. Site: TGCGGCCGGCATGCTGCTG at 8 (score 3.6). Genes: nudF (DESPIG_01518): ADP-ribose pyrophosphatase (EC 3.6.1.13); DESPIG_01519: 3-polyprenyl-4-hydroxybenzoate carboxy-lyase (EC 4.1.1.-); nadE (DESPIG_01520): NAD synthetase (EC 6.3.1.5) / Glutamine amidotransferase chain of NAD synthetase.
- glcD-glcF-lldG-lldEF. Site: TTCGGAGCAGGTCTTGCTG at -112 (score 4). Genes: glcD (DESPIG_02393): Glycolate dehydrogenase (EC 1.1.99.14), subunit GlcD; glcF (DESPIG_02394): Glycolate dehydrogenase (EC 1.1.99.14), iron-sulfur subunit GlcF; lldG (DESPIG_02395): L-lactate dehydrogenase, hypothetical protein subunit LldG; lldEF (DESPIG_02396): L-lactate dehydrogenase, Fe-S oxidoreductase subunit LldE / L-lactate dehydrogenase, Iron-sulfur cluster-binding subunit LldF.
- zraP. Site: GCTTGCATGTTTTTTGCAA at -128 (score 4.4). Genes: zraP (DESPIG_02787): Zinc resistance-associated protein.
- amt-glnB-DESPIG_00640-DESPIG_00639. Site: TATGGCACAGGGCTTGCTT at -127 (score 5.1). Genes: amt (DESPIG_00642): Ammonium transporter; glnB (DESPIG_00641): Nitrogen regulatory protein P-II; DESPIG_00640: hypothetical protein; DESPIG_00639: Glutamine synthetase type III, GlnN (EC 6.3.1.2).
- DESPIG_02990-DESPIG_02991-DESPIG_02992-DESPIG_02993-DESPIG_02994. Site: ATTGGCACGGGTGTTGCTT at -105 (score 5.3). Genes: DESPIG_02990: hypothetical membrane protein; DESPIG_02991: hypothetical membrane protein; DESPIG_02992: lipoprotein, putative; DESPIG_02993: lipoprotein, putative; DESPIG_02994: hypothetical protein.
- nrfH-nrfA. Site: ACTGGCACGCCCCTTGCTC at -119 (score 5.4). Genes: nrfH (DESPIG_01831): Cytochrome c nitrite reductase, small subunit NrfH; nrfA (DESPIG_01830): Cytochrome c nitrite reductase, catalytic subunit NrfA.
- DESPIG_02142-pflA-DESPIG_02144-DESPIG_02145. Site: TTTGGCACAGCCTATGCTT at -99 (score 5.1). Genes: DESPIG_02142: Pyruvate formate-lyase (EC 2.3.1.54); pflA (DESPIG_02143): Pyruvate formate-lyase activating enzyme (EC 1.97.1.4); DESPIG_02144: hypothetical protein; DESPIG_02145: hypothetical protein.
- DESPIG_02193-pflA. Site: TCTGGCACGGTTCCTGCTG at -68 (score 5.3). Genes: DESPIG_02193: Pyruvate formate-lyase (EC 2.3.1.54); pflA (DESPIG_02194): Pyruvate formate-lyase activating enzyme (EC 1.97.1.4).
- fliM. Site: TTTGGCCTTGTTCTTGCAT at -51 (score 4.8). Genes: fliM (DESPIG_02462): Flagellar motor switch protein FliM.
- zraP. Site: TTTGGCACGCGGGTTGCTA at -110 (score 5.1). Genes: zraP (DESPIG_02788): Zinc resistance-associated protein.
- DESPIG_02269-DESPIG_02268. Site: AATGGCATGTTTTTTGCTG at -49 (score 5.1). Genes: DESPIG_02269: hypothetical membrane protein; DESPIG_02268: hypothetical membrane protein.
- DESPIG_00156-DESPIG_00157-DESPIG_00158. Site: CATGGTACGTTTTATGCTT at -59 (score 4.6). Genes: DESPIG_00156: hypothetical protein; DESPIG_00157: hypothetical protein; DESPIG_00158: hypothetical protein.
- DESPIG_00690-DESPIG_00691-DESPIG_00692-DESPIG_00693-DESPIG_00694-DESPIG_00695-DESPIG_00696-yscC-DESPIG_00698-DESPIG_00699-DESPIG_00700-DESPIG_00701-DESPIG_00702-escJ-DESPIG_00704-sctL-DESPIG_00706-DESPIG_00707. Site: CATGGCACGCTTTATGCTT at -54 (score 5.2). Genes: DESPIG_00690: hypothetical protein; DESPIG_00691: hypothetical protein; DESPIG_00692: hypothetical protein; DESPIG_00693: Type III secretion chaperone protein for YopD (SycD); DESPIG_00694: Type III secretion host injection protein (YopB); DESPIG_00695: Type III secretion host injection and negative regulator protein (YopD); DESPIG_00696: Tir chaperone family protein; yscC (DESPIG_00697): Type III secretion outermembrane pore forming protein (YscC,MxiD,HrcC, InvG); DESPIG_00698: Type III secretion inner membrane protein (YscD,homologous to flagellar export components); DESPIG_00699: hypothetical protein; DESPIG_00700: Type III secretion system protein, YscF family; DESPIG_00701: hypothetical protein; DESPIG_00702: hypothetical protein; escJ (DESPIG_00703): Type III secretion bridge between inner and outermembrane lipoprotein (YscJ,HrcJ,EscJ, PscJ); DESPIG_00704: hypothetical protein; sctL (DESPIG_00705): type III secretion protein, YopL family putative type III secretion protein; DESPIG_00706: Type III secretion cytoplasmic ATP synthase (EC 3.6.3.14, YscN,SpaL,MxiB,HrcN,EscN); DESPIG_00707: Type III secretion spans bacterial envelope protein (YscO).
- DESPIG_01879-DESPIG_01878. Site: CCTGGTCTATCTTTTGCAA at -43 (score 4.1). Genes: DESPIG_01879: Type III secretion chaperone, CesT family; DESPIG_01878: hypothetical protein.
- DESPIG_00689-sycN-DESPIG_00687-DESPIG_00686-sctV-invX-escT-flhB-flrC-DESPIG_00680. Site: TGTGGCATGATTCTGGCAT at -73 (score 4.5). Genes: DESPIG_00689: Type III secretion outermembrane contact sensing protein (YopN,Yop4b,LcrE) / Type III secretion outermembrane negative regulator of secretion (TyeA); sycN (DESPIG_00688): Type III secretion chaperone SycN; DESPIG_00687: hypothetical protein; DESPIG_00686: Chaperone protein YscY (Yop proteins translocation protein Y); sctV (DESPIG_00685): Type III secretion inner membrane channel protein (LcrD,HrcV,EscV,SsaV); invX (DESPIG_00684): Type III secretion inner membrane protein (YscS,homologous to flagellar export components); escT (DESPIG_00683): Type III secretion inner membrane protein (YscT,HrcT,SpaR,EscT,EpaR1,homologous to flagellar export components); flhB (DESPIG_00682): Type III secretion inner membrane protein (YscU,SpaS,EscU,HrcU,SsaU, homologous to flagellar export components); flrC (DESPIG_00681): sigma54 specific transcriptional regulator, Fis family; DESPIG_00680: protein serine/threonine phosphatase.
- DESPIG_02585-DESPIG_02584. Site: ATTGGCACGGACTTTGCTG at -57 (score 5.3). Genes: DESPIG_02585: hypothetical protein; DESPIG_02584: Altronate dehydratase.

Regulon: RpoN regulon
Biological process: Zinc homeostasis; Nitrogen metabolism; Motility; Metabolite transport; Intercellular adhesion; Cell wall metabolism
Regulator family: Sigma54
Regulator locus tag: DESPIG_00589
Regulog: RpoN - Desulfovibrionales
